Reaction: UDP + 21-Hydroxyprogesterone glucuronide = UDP-alpha-D-glucuronate + 21-hydroxyprogesterone
Not balanced or not checked.

The same reaction in each source database:
- SABIO-RK: UDPglucuronate + 21-Hydroxyprogesterone = UDP + 21-Hydroxyprogesterone glucuronide

Names: glucuronosyltransferase
EC numbers: 2.4.1.17 (glucuronosyltransferase)
Source identifiers: SABIO-RK 11381
MetaNetX MNXR130461
